One subsystem of Recon 2, a genome-scale metabolic model of Homo sapiens, version 2.04: 46 reactions and 11 genes.

1. UDP-GlcNAc:betaGal beta-1,3-N-acetylglucosaminyltransferase 5
   galactosyl glucosyl ceramide + UDP-N-acetyl-alpha-D-glucosamine(2-) => H+ + UDP + N-acetyl-beta-D-glucosaminyl-(1->3)-beta-D-galactosyl-(1->4)-beta-D-glucosylceramide  (Golgi apparatus)
   Genes: B3GNT5

2. Beta galactosyltransferase, EC 2.4.1.86
   UDP-D-galactose(2-) + N-acetyl-beta-D-glucosaminyl-(1->3)-beta-D-galactosyl-(1->4)-beta-D-glucosylceramide => H+ + UDP + Lc4Cer  (Golgi apparatus)
   Note: general reaction - no gene association get NJ

3. Galactoside 2-alpha-L-fucosyltransferase 1, EC 2.4.1.69
   Lc4Cer + GDP-L-fucose(2-) => H+ + Type IH glycolipid + GDP  (Golgi apparatus)
   Genes: FUT1
   Evidence: PMID 2118655

4. ABO blood group (transferase A, alpha 1-3-N-acetylgalactosaminyltransferase; transferase B, alpha 1-3-galactosyltransferase)
   Type IH glycolipid + UDP-N-acetyl-D-galactosamine(2-) => H+ + UDP + Type IA glycolipid  (Golgi apparatus)
   Genes: ABO
   Evidence: PMID 11421346, 12198488, 2121736

5. fucosyltransferase 3 (galactoside 3(4)-L-fucosyltransferase, Lewis blood group included) 1, EC 2.4.1.65
   Type IA glycolipid + GDP-L-fucose(2-) => H+ + GDP + (Gal)2 (GalNAc)1 (Glc)1 (GlcNAc)1 (LFuc)2 (Cer)1  (Golgi apparatus)
   Genes: FUT3
   Evidence: PMID 12424536, 12493760, 1977660

6. ABO blood group (transferase A, alpha 1-3-N-acetylgalactosaminyltransferase; transferase B, alpha 1-3-galactosyltransferase)
   UDP-D-galactose(2-) + Type IH glycolipid => H+ + UDP + Type IB glycolipid  (Golgi apparatus)
   Genes: ABO
   Evidence: PMID 11421346, 12198488, 2121736

7. fucosyltransferase 3 (galactoside 3(4)-L-fucosyltransferase, Lewis blood group included) 1, EC 2.4.1.65
   Type IB glycolipid + GDP-L-fucose(2-) => H+ + GDP + (Gal)3 (Glc)1 (GlcNAc)1 (LFuc)2 (Cer)1  (Golgi apparatus)
   Genes: FUT3
   Evidence: PMID 12424536, 12493760, 1977660

8. fucosyltransferase 3 (galactoside 3(4)-L-fucosyltransferase, Lewis blood group included) 1, EC 2.4.1.65
   Type IH glycolipid + GDP-L-fucose(2-) => H+ + GDP + Leb glycolipid  (Golgi apparatus)
   Genes: FUT3
   Evidence: PMID 12424536, 12493760, 1977660

9. fucosyltransferase 3 (galactoside 3(4)-L-fucosyltransferase, Lewis blood group included) 1, EC 2.4.1.65
   Lc4Cer + GDP-L-fucose(2-) => H+ + GDP + Lea glycolipid  (Golgi apparatus)
   Genes: FUT3
   Evidence: PMID 12424536, 12493760, 1977660

10. ST3 beta-galactoside alpha-2,3-sialyltransferase 3, EC 2.4.99.6
   Lc4Cer + CMP-N-acetyl-beta-neuraminate(2-) => H+ + CMP + (Gal)3 (Glc)1 (GlcNAc)1 (Cer)1  (Golgi apparatus)
   Genes: (ST3GAL3) or (ST3GAL3) or (ST3GAL3) or (ST3GAL3) or (ST3GAL3) or (ST3GAL3) or (ST3GAL3) or (ST3GAL3) or (ST3GAL3) or (ST3GAL3) or (ST3GAL3)
   Evidence: PMID 8333853

11. fucosyltransferase 3 (galactoside 3(4)-L-fucosyltransferase, Lewis blood group included) 1, EC 2.4.1.65
   GDP-L-fucose(2-) + (Gal)3 (Glc)1 (GlcNAc)1 (Cer)1 => H+ + GDP + IV3-a-Neu5Ac,III4-a-Fuc-Lc4Cer  (Golgi apparatus)
   Genes: FUT3
   Evidence: PMID 12424536, 12493760, 1977660

12. UDP-GlcNAc:betaGal beta-1,3-N-acetylglucosaminyltransferase 3, Golgi apparatus
   UDP-D-galactose(2-) + N-acetyl-beta-D-glucosaminyl-(1->3)-beta-D-galactosyl-(1->4)-beta-D-glucosylceramide => H+ + UDP + Lactoneotetraosylceramide  (Golgi apparatus)
   Genes: B3GNT3
   Evidence: PMID 10072769

13. UDP-GlcNAc:betaGal beta-1,3-N-acetylglucosaminyltransferase 1
   UDP-N-acetyl-alpha-D-glucosamine(2-) + Lactoneotetraosylceramide => H+ + UDP + nLc5Cer  (Golgi apparatus)
   Genes: B3GNT2
   Evidence: PMID 12855703

14. UDP-GlcNAc:betaGal beta-1,3-N-acetylglucosaminyltransferase 3, Golgi apparatus
   UDP-D-galactose(2-) + nLc5Cer => H+ + UDP + i-antigen  (Golgi apparatus)
   Genes: B3GNT3
   Evidence: PMID 10072769

15. UDP-GlcNAc:betaGal beta-1,3-N-acetylglucosaminyltransferase 1
   UDP-N-acetyl-alpha-D-glucosamine(2-) + i-antigen => H+ + UDP + nLc7Cer  (Golgi apparatus)
   Genes: (B3GNT2) or (B3GNT2)
   Evidence: PMID 12855703

16. UDP-GlcNAc:betaGal beta-1,3-N-acetylglucosaminyltransferase 3, Golgi apparatus
   UDP-D-galactose(2-) + nLc7Cer => H+ + UDP + nLc8Cer  (Golgi apparatus)
   Genes: B3GNT3
   Evidence: PMID 10072769

17. Alpha-(1,3)-fucosyltransferase, EC 2.4.1.152
   nLc8Cer + GDP-L-fucose(2-) => H+ + GDP + (Gal)4 (Glc)1 (GlcNAc)3 (LFuc)1 (Cer)1  (Golgi apparatus)
   Genes: FUT9
   Evidence: PMID 10386598

18. Alpha-(1,3)-fucosyltransferase, EC 2.4.1.152
   GDP-L-fucose(2-) + (Gal)4 (Glc)1 (GlcNAc)3 (LFuc)1 (Cer)1 => H+ + GDP + (Gal)4 (Glc)1 (GlcNAc)3 (LFuc)2 (Cer)1  (Golgi apparatus)
   Genes: FUT9
   Evidence: PMID 10386598

19. Alpha-(1,3)-fucosyltransferase, EC 2.4.1.152
   GDP-L-fucose(2-) + (Gal)4 (Glc)1 (GlcNAc)3 (LFuc)2 (Cer)1 => H+ + GDP + (Gal)4 (Glc)1 (GlcNAc)3 (LFuc)3 (Cer)1  (Golgi apparatus)
   Genes: FUT9
   Evidence: PMID 10386598

20. Galactoside 2-alpha-L-fucosyltransferase 1, EC 2.4.1.69
   i-antigen + GDP-L-fucose(2-) => H+ + VI2Fuc-nLc6 + GDP  (Golgi apparatus)
   Genes: FUT1
   Evidence: PMID 2118655

21. ABO blood group (transferase A, alpha 1-3-N-acetylgalactosaminyltransferase; transferase B, alpha 1-3-galactosyltransferase)
   UDP-N-acetyl-D-galactosamine(2-) + VI2Fuc-nLc6 => H+ + UDP + (Gal)3 (GalNAc)1 (Glc)1 (GlcNAc)2 (LFuc)1 (Cer)1  (Golgi apparatus)
   Genes: ABO
   Evidence: PMID 11421346, 12198488, 2121736

22. UDP-GlcNAc:betaGal beta-1,3-N-acetylglucosaminyltransferase 3, Golgi apparatus
   UDP-D-galactose(2-) + (Gal)3 (GalNAc)1 (Glc)1 (GlcNAc)2 (LFuc)1 (Cer)1 => H+ + UDP + (Gal)4 (GalNAc)1 (Glc)1 (GlcNAc)2 (LFuc)1 (Cer)1  (Golgi apparatus)
   Genes: B3GNT3
   Evidence: PMID 10072769

23. Galactoside 2-alpha-L-fucosyltransferase 1, EC 2.4.1.69
   (Gal)4 (GalNAc)1 (Glc)1 (GlcNAc)2 (LFuc)1 (Cer)1 + GDP-L-fucose(2-) => H+ + (Gal)4 (GalNAc)1 (Glc)1 (GlcNAc)2 (LFuc)2 (Cer)1 + GDP  (Golgi apparatus)
   Genes: FUT1
   Evidence: PMID 2118655

24. ABO blood group (transferase A, alpha 1-3-N-acetylgalactosaminyltransferase; transferase B, alpha 1-3-galactosyltransferase)
   UDP-N-acetyl-D-galactosamine(2-) + (Gal)4 (GalNAc)1 (Glc)1 (GlcNAc)2 (LFuc)2 (Cer)1 => H+ + UDP + Type IIIAb  (Golgi apparatus)
   Genes: ABO
   Evidence: PMID 11421346, 12198488, 2121736

25. ABO blood group (transferase A, alpha 1-3-N-acetylgalactosaminyltransferase; transferase B, alpha 1-3-galactosyltransferase)
   UDP-D-galactose(2-) + VI2Fuc-nLc6 => H+ + UDP + (Gal)4 (Glc)1 (GlcNAc)2 (LFuc)1 (Cer)1  (Golgi apparatus)
   Genes: ABO
   Evidence: PMID 11421346, 12198488, 2121736

26. Alpha-(1,3)-fucosyltransferase, EC 2.4.1.152
   VI2Fuc-nLc6 + GDP-L-fucose(2-) => H+ + GDP + (Gal)3 (Glc)1 (GlcNAc)2 (LFuc)2 (Cer)1  (Golgi apparatus)
   Genes: FUT9
   Evidence: PMID 10386598

27. Alpha-(1,3)-fucosyltransferase, EC 2.4.1.152
   GDP-L-fucose(2-) + (Gal)3 (Glc)1 (GlcNAc)2 (LFuc)2 (Cer)1 => H+ + GDP + (Gal)3 (Glc)1 (GlcNAc)2 (LFuc)3 (Cer)1  (Golgi apparatus)
   Genes: FUT9
   Evidence: PMID 10386598

28. Alpha-(1,3)-fucosyltransferase, EC 2.4.1.152
   i-antigen + GDP-L-fucose(2-) => H+ + GDP + V3Fuc-nLc6Cer  (Golgi apparatus)
   Genes: FUT9
   Evidence: PMID 10386598

29. Alpha-(1,3)-fucosyltransferase, EC 2.4.1.152
   GDP-L-fucose(2-) + V3Fuc-nLc6Cer => H+ + GDP + V3Fuc,III3Fuc-nLc6Cer  (Golgi apparatus)
   Genes: FUT9
   Evidence: PMID 10386598

30. Alpha-(1,3)-fucosyltransferase, EC 2.4.1.152
   i-antigen + GDP-L-fucose(2-) => H+ + GDP + III3Fuc-nLc6Cer  (Golgi apparatus)
   Genes: FUT9
   Evidence: PMID 10386598

31. N-acetyllactosaminide beta-1,6-N-acetylglucosaminyl-transferase, EC 2.4.1.150
   UDP-N-acetyl-alpha-D-glucosamine(2-) + i-antigen => H+ + UDP + (Gal)3 (Glc)1 (GlcNAc)3 (Cer)1  (Golgi apparatus)
   Genes: GCNT2
   Evidence: PMID 15161861, 8449405

32. UDP-GlcNAc:betaGal beta-1,3-N-acetylglucosaminyltransferase 3, Golgi apparatus
   UDP-D-galactose(2-) + (Gal)3 (Glc)1 (GlcNAc)3 (Cer)1 => H+ + UDP + I-antigen  (Golgi apparatus)
   Genes: B3GNT3
   Evidence: PMID 10072769

33. Galactoside 2-alpha-L-fucosyltransferase 1, EC 2.4.1.69
   I-antigen + 2 GDP-L-fucose(2-) => 2 H+ + (Gal)4 (Glc)1 (GlcNAc)3 (LFuc)2 (Cer)1 + 2 GDP  (Golgi apparatus)
   Genes: FUT1
   Evidence: PMID 2118655

34. ABO blood group (transferase A, alpha 1-3-N-acetylgalactosaminyltransferase; transferase B, alpha 1-3-galactosyltransferase)
   2 UDP-D-galactose(2-) + (Gal)4 (Glc)1 (GlcNAc)3 (LFuc)2 (Cer)1 => 2 H+ + 2 UDP + (Gal)6 (Glc)1 (GlcNAc)3 (LFuc)2 (Cer)1  (Golgi apparatus)
   Genes: ABO
   Evidence: PMID 11421346, 12198488, 2121736

35. Type 2 lactosamine alpha-2,3-sialyltransferase
   i-antigen + CMP-N-acetyl-beta-neuraminate(2-) => H+ + VI3NeuAc-nLc6Cer + CMP  (Golgi apparatus)
   Genes: ST3GAL6
   Evidence: PMID 10206952

36. Galactoside 2-alpha-L-fucosyltransferase 1, EC 2.4.1.69
   Lactoneotetraosylceramide + GDP-L-fucose(2-) => H+ + Type IIH glycolipid + GDP  (Golgi apparatus)
   Genes: FUT1
   Evidence: PMID 2118655

37. ABO blood group (transferase A, alpha 1-3-N-acetylgalactosaminyltransferase; transferase B, alpha 1-3-galactosyltransferase)
   UDP-D-galactose(2-) + Type IIH glycolipid => H+ + UDP + (Gal)3 (Glc)1 (GlcNAc)1 (LFuc)1 (Cer)1  (Golgi apparatus)
   Genes: ABO
   Evidence: PMID 11421346, 12198488, 2121736

38. ABO blood group (transferase A, alpha 1-3-N-acetylgalactosaminyltransferase; transferase B, alpha 1-3-galactosyltransferase)
   UDP-N-acetyl-D-galactosamine(2-) + Type IIH glycolipid => H+ + UDP + (Gal)2 (GalNAc)1 (Glc)1 (GlcNAc)1 (LFuc)1 (Cer)1  (Golgi apparatus)
   Genes: ABO
   Evidence: PMID 11421346, 12198488, 2121736

39. UDP-GlcNAc:betaGal beta-1,3-N-acetylglucosaminyltransferase 3, Golgi apparatus
   UDP-D-galactose(2-) + (Gal)2 (GalNAc)1 (Glc)1 (GlcNAc)1 (LFuc)1 (Cer)1 => H+ + UDP + (Gal)3 (GalNAc)1 (Glc)1 (GlcNAc)1 (LFuc)1 (Cer)1  (Golgi apparatus)
   Genes: B3GNT3
   Evidence: PMID 10072769

40. Galactoside 2-alpha-L-fucosyltransferase 1, EC 2.4.1.69
   (Gal)3 (GalNAc)1 (Glc)1 (GlcNAc)1 (LFuc)1 (Cer)1 + GDP-L-fucose(2-) => H+ + Type IIIH glycolipid + GDP  (Golgi apparatus)
   Genes: FUT1
   Evidence: PMID 2118655

41. ABO blood group (transferase A, alpha 1-3-N-acetylgalactosaminyltransferase; transferase B, alpha 1-3-galactosyltransferase)
   UDP-N-acetyl-D-galactosamine(2-) + Type IIIH glycolipid => H+ + UDP + Type IIIA glycolipid  (Golgi apparatus)
   Genes: ABO
   Evidence: PMID 11421346, 12198488, 2121736

42. Alpha-(1,3)-fucosyltransferase, EC 2.4.1.152
   Type IIH glycolipid + GDP-L-fucose(2-) => H+ + GDP + Ley glycolipid  (Golgi apparatus)
   Genes: FUT9
   Evidence: PMID 10386598

43. Alpha-(1,3)-fucosyltransferase, EC 2.4.1.152
   Lactoneotetraosylceramide + GDP-L-fucose(2-) => H+ + GDP + Lacto-N-fucopentaosyl III ceramide  (Golgi apparatus)
   Genes: FUT9
   Evidence: PMID 10386598

44. Type 2 lactosamine alpha-2,3-sialyltransferase, EC 2.4.99.10
   Lactoneotetraosylceramide + CMP-N-acetyl-beta-neuraminate(2-) => H+ + CMP + Sialyl-3-paragloboside  (Golgi apparatus)
   Genes: ST3GAL6
   Evidence: PMID 10206952

45. Alpha-(1,3)-fucosyltransferase, EC 2.4.1.152
   GDP-L-fucose(2-) + Sialyl-3-paragloboside => H+ + GDP + IV3-a-NeuAc,III3-a-Fuc-nLc4Cer  (Golgi apparatus)
   Genes: FUT9
   Evidence: PMID 10386598

46. Alpha-2,8-sialyltransferase 8E, EC 2.4.99.8
   CMP-N-acetyl-beta-neuraminate(2-) + Sialyl-3-paragloboside => H+ + 3',8'-LD1 + CMP  (Golgi apparatus)
   Genes: ST8SIA5
   Evidence: PMID 9199191

Genes: ABO, B3GNT2, B3GNT3, B3GNT5, FUT1, FUT3, FUT9, GCNT2, ST3GAL3, ST3GAL6, ST8SIA5

Subsystem: Blood group synthesis